An enzyme

Reaction
- citramalyl-CoA = itaconyl-CoA + H2O

Reactions in KEGG
- Citramalyl-CoA <=> Itaconyl-CoA + H2O (R02490)
- (3S)-Citramalyl-CoA <=> Itaconyl-CoA + H2O (R02491)

Substrates
- citramalyl-CoA

Products
- itaconyl-CoA; H2O

Pathways
- C5-Branched dibasic acid metabolism (map00660)
- Metabolic pathways (map01100)

The enzyme described above: itaconyl-CoA hydratase
EC 4.2.1.56
Class: Lyases > Carbon-oxygen lyases > Hydro-lyases
Systematic name: citramalyl-CoA hydro-lyase (itaconyl-CoA-forming)
Also called: itaconyl coenzyme A hydratase; citramalyl-CoA hydro-lyase

Orthologs
- itaconyl-CoA hydratase / mesaconyl-C4 CoA hydratase (ich-P, K18291)
- itaconyl-CoA hydratase (ich-Y, K18290)

History
- EC 4.2.1.56 created 1972

References
- Cooper RA and Kornberg HL. The utilization of itaconate by Pseudomonas sp. Biochem J 91:82-91 (1964) PMID:4284209
